Diagram showing the possible mechanism of iron overload-induced injury to VECs
Iron Overload Damages the Endothelial Mitochondria via the ROS/ADMA/DDAHII/eNOS/NO Pathway. Huan He, et al. Oxid Med Cell Longev. 2019;2019:2340392. PMC6875360, F9

Diagram showing the possible mechanism of iron overload-induced injury to VECs. Excessive free iron ions produce excess ROS in the cytoplasm. The latter results in biological effects in two ways: excess ROS inhibits DDAHII and accumulates ADMA. ADMA not only inhibits eNOS activity competitively and decreases NO synthesis but also induces eNOS uncoupling and produces even more ROS, thereby cycling and reciprocating ROS, forming one vicious cycle. In addition, excess ROS entered mitochondria, weakening the MMP, opening the mPTP, activating the RIRR mechanism, and forming another vicious circle. These two circles together induce ROS burst, leading to mitochondrial dysfunction, which in turn damages VECs.
